3'(2'),5'-bisphosphate nucleotidase (HAL2, YOL064C, UniProt P32179); also called 3'(2'),5-bisphosphonucleoside 3'(2')-phosphohydrolase, DPNPase, Halotolerance protein HAL2

Organism: Saccharomyces cerevisiae S288C
EC: 3.1.3.7
Location: Cytoplasmic
General function: Involved in 3'(2'),5'-bisphosphate nucleotidase activity
Specific function: Converts adenosine 3'-phosphate 5'-phosphosulfate (PAPS) to adenosine 5'-phosphosulfate (APS) and 3'(2')-phosphoadenosine 5'- phosphate (PAP) to AMP. Regulates the flux of sulfur in the sulfur-activation pathway by converting PAPS to APS. Involved in salt tolerance. Confers resistance to lithium

Pathways
Sulfur metabolism (PW002483); Sulfur metabolism (ec00920)

Metabolites
Adenosine monophosphate; Adenosine 3',5'-diphosphate; water; phosphate

Gene Ontology
Function: hydrolase activity; hydrolase activity, acting on ester bonds; phosphoric ester hydrolase activity; phosphatase activity; inositol or phosphatidylinositol phosphatase activity; nucleotidase activity; 3'(2'),5'-bisphosphate nucleotidase activity; catalytic activity
Process: metabolic process; cellular metabolic process; sulfur metabolic process

References
PMID 8393782, PMID 9178509, PMID 9169874, PMID 14562106, PMID 10656801